VMA13 (SGD:S000006240)
Organism: Saccharomyces cerevisiae S288C
Type: Gene Ontology causal activity model

Annotated activities:
- VMA13 acts in vacuolar acidification [PMID 18708638]
- VMA13 has proton-transporting ATPase activity, rotational mechanism [PMID 10224039]
Other statements:
- VMA13 (located in fungal-type vacuole membrane) [PMID 26928762]
- VMA13 (part of vacuolar proton-transporting V-type ATPase, V1 domain) [PMID 10224039]